EC 2.8.1.2, 3-mercaptopyruvate sulfurtransferase (SABIO-RK enzyme)
Other names: 3-mercaptopyruvate:cyanide sulfurtransferase; beta-mercaptopyruvate sulfurtransferase
Class: Transferases > Transferring sulfur-containing groups > Sulfurtransferases

Reactions measured:
- 3-Mercaptopyruvate + Sulfite <-> Pyruvate + H2S2O3
- 3-Mercaptopyruvate + Cyanide <-> Pyruvate + Thiocyanate
- 2-Mercaptoethanol + Cyanide <-> Ethanol + Thiocyanate
- 2-Mercaptoethanol + 3-Mercaptopyruvate <-> Unknown + Pyruvate